Glycerol degradation via glycerol kinase pathway in Aliivibrio fischeri (strain ATCC 700601 / ES114) (Vibrio fischeri)

Class: Polyol metabolism

Sub-pathway: sn-glycerol 3-phosphate from glycerol
Step 1 of 1: Glycerol kinase, gene glpK (VF_A0236), UniProt Q5E0Z0, EC 2.7.1.30
  glycerol + ATP = sn-glycerol 3-phosphate + ADP + H(+) [RHEA:21644]
  Regulation: Inhibited by fructose 1,6-bisphosphate (FBP).
  Evidence for the pathway: by sequence model

Sub-pathway: glycerone phosphate from sn-glycerol 3-phosphate (anaerobic route)
Step 1 of 1: Anaerobic glycerol-3-phosphate dehydrogenase subunit B, gene glpB (VF_A0249), UniProt Q5E0X7, EC 1.1.5.3
  a quinone + sn-glycerol 3-phosphate = dihydroxyacetone phosphate + a quinol [RHEA:18977]
  Cofactors: FMN
  Function: Conversion of glycerol 3-phosphate to dihydroxyacetone. Uses fumarate or nitrate as electron acceptor.
  Evidence for the pathway: by sequence model
